BCL3 (B-cell CLL/lymphoma 3)
Signalling relations curated in SPIKE. Organism: Homo sapiens.

- Upstream: GSK3A inhibits (-) BCL3 by mrna stability [Viatour 2004, PMID 15469820]
- Upstream: MYC inhibits (-) BCL3 by transcription regulation. MYC putative target genes [Zeller 2006, PMID 17093053]
- Upstream: mir-125b inhibits (-) BCL3 by translational regulation [Guan 2011, PMID 20658525]
- Upstream: AP-1_I activates (+) BCL3 by transcription regulation [Rebollo 2000, PMID 10779330]
- Downstream: BCL3 activates (+) NFKB2 by physical interaction [Perkins 2007, PMID 17183360]
- Downstream: BCL3 activates (+) NFKB1 by physical interaction [Perkins 2007, PMID 17183360]
- Interacts with: CREBBP (IP) [PMID 16713569]; JUN (IP) [PMID 16713569]; BCL10 (Y2H) [PMID 16280327, 17145710]; RXRA (IP) [PMID 16713569]; COPS5 (IP) [PMID 16713569]; KAT5 (IP) [PMID 16713569]; BARD1 (IP) [PMID 16713569]; FYN (IP) [PMID 16713569]; TBP (IP) [PMID 16713569]; NFKB1 [PMID 10469655]; SHC1 (IP) [PMID 16713569]